guanosine ribonucleotides de novo biosynthesis

Organism: Homo sapiens
Source: HumanCyc 17.1

Steps:
1. H2O + NAD+ + IMP <=> H+ + XMP + NADH (EC 1.1.1.205; IMP-DEHYDROG-RXN)
   enzyme: inosine 5' monophosphate dehydrogenase 2, gene not recorded
   enzyme: inosine-5'-monophosphate dehydrogenase, encoded by IMPDH1; inhibited by mizoribine 5'-monophosphate (competitive); evidence: experimental, PMID 2902093, 7763314. Note: Inosine-5'-monophosphate dehydrogenase is the rate-limiting enzyme of de novo GTP biosynthesis. Two isoforms that are 84% identical at the amino acid level.exist in humans - HS02896 and HS11242 [PMID 1969416]. The protein has been purified to homogeneity and a polyclonal antibody directed against the purified protein was used to isolate both human and Chinese hamster IMP dehydrogenase cDNA clones. Only eight amino acid differred between the two proteins [PMID 2902093]. The human enzyme has been expressed in and purified from Escherichia coli [PMID 7763314]. The HS02896 gene has been assigned to chromosome 7q31.3-q32 [PMID 7896275]. Mutations in the gene cause the RP10 form of autosomal dominant retinitis pigmentosa [PMID 11875049, 11875050].
   enzyme: inosine-5'-monophosphate dehydrogenase, encoded by IMPDH2; evidence: experimental, PMID 7763314. Note: Inosine-5'-monophosphate dehydrogenase is the rate-limiting enzyme of de novo GTP biosynthesis. Two isoforms that are 84% identical at the amino acid level.exist in humans - HS02896 and HS11242 [PMID 1969416]. The HS11242 gene has been assigned to chromosome 3p21.2-->p24.2 [PMID 8098009, 9858805].The gene was cloned and shown to contain 14 exons and to be approximately 5.8 kilobases in length [PMID 7896827, 7999076]. Expression of the gene is increased more than 10-fold in activated peripheral blood T lymphocytes and is required for T cell activation [PMID 9278455]. The human enzyme has been expressed in and purified from Escherichia coli [PMID 7763314].
2. H2O + XMP + L-glutamine + ATP => diphosphate + GMP + 2 H+ + AMP + L-glutamate (EC 6.3.5.2; GMP-SYN-GLUT-RXN)
   enzyme: GMP synthase [glutamine-hydrolyzing], encoded by GMPS
3. GMP + ATP <=> ADP + GDP (EC 2.7.4.8; GUANYL-KIN-RXN)
   enzyme: GMP kinase, encoded by GUK1; located in cytosol; evidence: experimental, PMID 8663313. Note: The human guanylate kinase (GUK) is encoded by the HS07104 gene. Although early work suggested the existence of three different gene loci coding for GUKs [PMID 177353] only one gene has been identified in the genome. Guanylate kinase enzymes have been purified from multiple organisms and tissues, including rat liver, mouse B-cell lymphoma, pig brain, bovine and human retina, human erythrocytes, and human peripheral blood lymphocytes [PMID 211390, 3024975, 8243671, 8097461, 8647247, 8663313]. A cDNA was isolated from human peripheral blood lymphocyte cDNA library and expressed in Escherichia coli as a His6 construct, and the recombinant protein was purified to homogeneity [PMID 8663313]. The gene was also cloned into a mammalian expression vector and used for transfection of BHK tk- (ts13) cells, which displayed high GMP kinase activity relative to control cells [PMID 8663313]. The chromosomal localization of of the HS07104 gene was determined to be 1q31-1q42 [PMID 8647247]. The enzyme catalyzes the phosphorylation of both GMP and dGMP [PMID 177353, 8663313]. Among the tested phosphate donors (ATP, dATP, GTP, CTP, and UTP), ATP and dATP were the best ones [PMID 3024975]. The gene lacks a subcellular targeting signal, and the enzyme was shown to be dispersed throughout the cytosol of retinal photoreceptor cells [PMID 6102093, 8647247]. It is expressed in most tissues that have been studied, with the highest levels found in heart, brain, skeletal muscle, lung, and pancreas [PMID 8663313].
4. GDP + ATP => ADP + GTP (EC 2.7.4.6; GDPKIN-RXN)
   enzyme: Nucleoside diphosphate kinase 3, encoded by NME3
   enzyme: Nucleoside diphosphate kinase homolog 5, encoded by NME5
   enzyme: Putative nucleoside diphosphate kinase, encoded by O60361
   enzyme: Nucleoside diphosphate kinase 7, encoded by NME7
   enzyme: GDP kinase, encoded by NME1 + NME2; evidence: experimental, PMID 9924799. Note: The eukaryotic nucleoside diphosphate kinase is a hexamer composed of any combination of nucleoside diphosphate kinase A and nucleoside diphosphate kinase B subunits (most prokaryotes have a tetrameric enzyme). The subunits are encoded by the HS00300 and HS04463 genes, respectively, both of which are located on chromosome 17 [PMID 1988104, 8406509, 7685630, 8270257]. The enzyme is expressed ubiquitously [PMID 11998956]. The enzyme is multifunctional, and catalyzes the following biochemical reactions [PMID 12009894]: (1) Phosphotransferring activity from mainly ATP to cognate NDPs generating nucleoside triphosphates (NTPs). (2) Autophosphorylation activity from ATP and GTP. (3) Protein kinase (phosphotransferring) activity phosphorylating proteins such as myelin basic protein. Both subunits have been cloned, expressed in E. coli, and purified to homogeneity [PMID 9488696]. nucleoside diphosphate kinase A has been crystallized [PMID 11835509]. While NDP kinase can function to provide NTPs as a housekeeping enzyme, it also has some other functions. NDK-A and -B were shown to be identical to the tumor suppressor proteins nm23-H1 and nm23-H2, respectively. The proteins have been demonstrated to be powerful metastasis suppressors [PMID 2509941, 7916650, 9513729, 11776896, 11319942, 11918081]. In addition, the proteins may play a role in signal transduction [PMID 12848342, 12848341]. The enzyme has been found as a key molecule in breast tumor angiogenesis [PMID 18851697]. Mutations in the genes were linked to several types of tumors [PMID 2015608, 11960382, 12452062, 12174914, 12405283, 12137595].
   enzyme: nucleoside diphosphate kinase B-like, gene not recorded
   enzyme: nucleoside diphosphate kinase, encoded by NME4; located in mitochondrion; evidence: experimental, PMID 9098850. Note: Nucleotide diphosphate (NDP) kinases are ubiquitious hexameric enzymes that catalyze the exchange of γ phosphates between nucleoside di and triphosphates. They all have a conserved histidine residue that is transiently phosphorylated during the catalytic reaction [PMID 9099850]. These enzymes play a vital role in maintaining a balance in cellular nucleoside phosphates. NDP kinases are localized to different cellular compartments. This novel enzyme was discovered by screening a human gastric cDNA library. It was found to localize to the mitochondria where it is associated with the mitochondrial membrane [PMID 10799505]. It may play a role in maintaining nucleoside phosphates for proper mitchondrial function.
   enzyme: Nucleoside diphosphate kinase 6, encoded by NME6

Genes (12): IMPDH1, IMPDH2, GMPS, GUK1, NME3, NME5, O60361, NME7, NME1, NME2, NME4, NME6

Identifier: PWY-7221
Synonyms: guanosine ribonucleotides de novo biosynthesis
Pathway class: Purine Riboucleotide De Novo Biosynthesis
